Possible Homo sapiens genes, matched automatically to the figure's text: NF2, MST1, LATS1

Caption: YAP protein interaction, activation, and inactivation within the canonical Hippo Pathway.
Paper: YAP and the Hippo pathway in pediatric cancer. Atif A. Ahmed, et al. Mol Cell Oncol. 2017;4(3):e1295127. PMC5462521, F1
Pathway figure: YAP protein interaction, activation, and inactivation within the canonical Hippo Pathway
